Pathway figure: Pseudomonas aeruginosa Consumption of Airway Metabolites Promotes Lung Infection
Paper: Pseudomonas aeruginosa Consumption of Airway Metabolites Promotes Lung Infection. Sebastián A. Riquelme, et al. Pathogens. 2021 Aug;10(8):957. PMC8401524, F2

Caption: Itaconate controls both host and bacteria metabolism. Itaconate, synthetized by mitochondrial IRG1, inhibits host cell metabolism at different levels. Itaconate can block GADPH, aldolase and the NLRP3-NEK7 complex, which participate in pro-inflammatory signaling. Itaconate also interferes with SDH function, which is required to promote IL-1β synthesis. Once secreted, itaconate blocks the glyoxylate shunt pathway in P. aeruginosa by blocking aceA activity. In S. aureus, itaconate inhibits aldolase, suppressing glycolysis and bacterial proliferation.
